# Matrix metalloproteinase-14 (gene MMP14, UniProt Q9GLE4, BMDBP00814)

Organism: Bos taurus
Type: enzyme
EC: 3.4.24.80
General function: Involved in calcium ion binding
Specific function: Endopeptidase that degrades various components of the extracellular matrix such as collagen. Activates progelatinase A. Essential for pericellular collagenolysis and modeling of skeletal and extraskeletal connective tissues during development. May be involved in actin cytoskeleton reorganization by cleaving PTK7. Acts as a positive regulator of cell growth and migration via activation of MMP15 in association with pro-MMP2. Involved in the formation of the fibrovascular tissues in association with pro-MMP2. Cleaves ADGRB1 to release vasculostatin-40 which inhibits angiogenesis.

## Pathways
GnRH Signaling Pathway (SMP0120925)

## Associated metabolites
L-Cysteine